Reaction: diphosphate (MNXM11) + (+)-epi-isozizaene (MNXM727899) = farnesyl diphosphate (MNXM1363834) + isopentenyl diphosphate (MNXM83)
Not balanced or not checked.
Compounds:
- diphosphate (MNXM11; chebi:33019), HO7P2, charge -3, SMILES [H]OP(=O)([O-])OP(=O)([O-])[O-]
- (+)-epi-isozizaene (MNXM727899; chebi:51458), C15H24, charge 0, SMILES CC1=C2CC[C@H](C)[C@]23CC[C@@H](C3)C1(C)C
- farnesyl diphosphate (MNXM1363834; chebi:50277), C15H28O7P2, charge 0, SMILES CC(C)=CCCC(C)=CCCC(C)=CCOP(=O)(O)OP(=O)(O)O
- isopentenyl diphosphate (MNXM83; chebi:128769), C5H9O7P2, charge -3, SMILES C=C(C)CCOP(=O)([O-])OP(=O)([O-])[O-]

The same reaction in each source database:
- SABIO-RK: Isopentenyl diphosphate + trans,trans-Farnesyl diphosphate = Diphosphate + (+)-Epi-Isozizaene

Names: epi-isozizaene synthase
EC numbers: 4.2.3.37 (epi-isozizaene synthase)
Source identifiers: SABIO-RK 12821
MetaNetX MNXR131521
